Pathway figure: Biosynthetic pathway leading to the formation of various isoflavones including phytoestrogenic isoflavones (boxed)
Paper: Metabolic Profiling Provides Unique Insights to Accumulation and Biosynthesis of Key Secondary Metabolites in Annual Pasture Legumes of Mediterranean Origin. Sajid Latif, et al. Metabolites. 2020 Jul;10(7):267. PMC7407162, F4

Caption: Biosynthetic pathway leading to the formation of various isoflavones including phytoestrogenic isoflavones (boxed) [,].
